# TEK-TIE1 complex

Organism: Homo sapiens
Source: CORUM
Cell line: HUVEC cells, Ang1-stimulated; HEK293T cells, Ang1-stimulated
Purification: anti tag coimmunoprecipitation
Reference: PMID 15851516

After stimulation with angiopoietin-1 (Ang1), and also with Ang2 (PMID: 27548530), Tie1 forms a heteromeric complex with Tie2 (TEK) on the cell surface. Tie2 (TEK) directly phosphorylates Tie1 in the heteromeric complex, indicating that activation of Tie1 is amplified via Tie2 (TEK). Alpha5-beta1 integrin promotes Ang1-induced TEK-TIE1 complex formation and translocation to cell-cell junctions (PMID: 27548530).

Subunits (2):
- TIE1 (tyrosine kinase with immunoglobulin like and EGF like domains 1): Tyrosine-protein kinase receptor Tie-1
- TEK (TEK receptor tyrosine kinase): Angiopoietin-1 receptor

Synonyms: TIE1-TIE2 complex
Functions: cell-cell junction; growth factor binding; response to peptide hormone; Tie signaling pathway
